Possible Homo sapiens genes, matched automatically to the figure's text: FANCM, FANCD2, ATM, MUS81, FAN1, ERCC4, SLX4, BARD1, BRCA1, DNA2, EXO1, BLM, BRCA2, RAD51, PALB2

Caption: Stalling of replication forks on DNA ICLs induces lesion recognition by the FANCM–FAAP24–MHF1/2 complex and subsequent recruitment of the FA core complex, which in turn recruits the mono-ubiquitinated FANCD2-FANCI to the ICL region. FANCM also initiates checkpoint response, which phosphorylates multiple FA proteins. Ubiquitinated FANCD2 acts as a landing pad for recruiting several nucleases to coordinate nucleolytic incisions. Unhooking the DNA leaves the cross-linked nucleotides tethered to the complementary strand, which are bypassed by TLS polymerases. DNA incisions create a DSB, which is then repaired by HR. Downstream FA proteins such as BRCA1, BRCA2, and PALB2 promote RAD51-dependent strand invasion and resolution of recombinant intermediates.
Paper: Homologous recombination deficiency: Exploiting the fundamental vulnerability of ovarian cancer. Panagiotis A. Konstantinopoulos, et al. Cancer Discov. ;5(11):1137-1154. PMC4631624, F1
Pathway figure: Homologous recombination deficiency: Exploiting the fundamental vulnerability of ovarian cancer
